ZIM3 (zinc finger imprinted 3)
Homo sapiens, CollecTRI2

Regulator class: DNA-binding transcription factor
Content: signed links from curated resources and from text mining of abstracts (ExTRI2); counts in brackets are statements of an increase or a decrease

Activated targets (1):
- CCL25 (C-C motif chemokine ligand 25): ExTRI2 (2 up, 0 down); PMID 36161509
